Organism: Bos taurus (Bovine)

Member: Glutaryl-CoA dehydrogenase, mitochondrial, gene GCDH, UniProt Q2KHZ9, EC 1.3.8.6
  glutaryl-CoA + oxidized [electron-transfer flavoprotein] + 2 H(+) = (2E)-butenoyl-CoA + reduced [electron-transfer flavoprotein] + CO2 [RHEA:13389]
  Cofactors: FAD
  Location: Mitochondrion matrix
  Function: Catalyzes the oxidative decarboxylation of glutaryl-CoA to crotonyl-CoA and CO(2) in the degradative pathway of L-lysine, L-hydroxylysine, and L-tryptophan metabolism. It uses electron transfer flavoprotein as its electron acceptor (By similarity).

Pathway: tryptophan metabolism (amino-acid metabolism) in Bos taurus (Bovine).
